ethyl fumarate
Homo sapiens, Comparative Toxicogenomics Database, MeSH C061175

Effects on cell and tissue processes:
- ethyl fumarate results in increased negative regulation of double-strand break repair via homologous recombination, in Kidney, Cell Line, Tumor (PMID 30013182)
